Disease: Eastern equine encephalitis
KEGG disease H01535
Category: Viral infectious disease

Eastern equine encephalitis is an infection of the central nervous system caused by Eastern equine encephalitis virus (EEEV), an alphavirus in the Togaviridae family of +ssRNA viruses, and transmitted by Culex mosquitoes. EEEV was first isolated in 1933 in Virginia, USA.

[Pathogens]
- Eastern equine encephalitis virus

[Parent group]
- Mosquito-borne viral encephalitis

[Classification]
- Human diseases in ICD-11 classification > 01 Certain infectious or parasitic diseases > Viral infections of the central nervous system > 1C84  Eastern equine encephalitis
- Genome-based classification of infectious diseases > Viral infections > Infections caused by +ssRNA viruses
- Infectious diseases by law in Japan [br08406.html]
- Specified pathogens by law in Japan [br08416.html]

[Cross-references]
- ICD-11: 1C84
- MeSH: D020242

[References]
- Arrigo NC et al. Evolutionary patterns of eastern equine encephalitis virus in North versus South America suggest ecological differences and taxonomic revision. J Virol 84:1014-25 (2010) doi:10.1128/JVI.01586-09
- Mukerji SS et al. Eastern Equine Encephalitis Treated With Intravenous Immunoglobulins. Neurohospitalist 6:29-31 (2016) doi:10.1177/1941874415578533
- Bingham AM et al. Field investigations of winter transmission of eastern equine encephalitis virus in Florida. Am J Trop Med Hyg 91:685-93 (2014) doi:10.4269/ajtmh.14-0081
